MNXR166261: hydrazine dehydrogenase

Reaction: 4 Fe(II)-[cytochrome c] (MNXM1090057) + N2 (MNXM51036) = 4 Fe(III)-[cytochrome c] (MNXM1090881) + hydrazine (MNXM728383)
Not balanced or not checked.
Compounds:
- Fe(II)-[cytochrome c] (MNXM1090057; rheaG:10350)
- N2 (MNXM51036; chebi:17997), N2, charge 0, SMILES N#N
- Fe(III)-[cytochrome c] (MNXM1090881; rheaG:14399)
- hydrazine (MNXM728383; chebi:15571), H4N2, charge 0, SMILES [H]N([H])N([H])[H]
EC numbers: 1.7.2.8 (hydrazine dehydrogenase)

The same reaction in each source database:
- Rhea 23232: hydrazine + 4 Fe(III)-[cytochrome c] = N2 + 4 Fe(II)-[cytochrome c] + 4 H(+)
